Organism: Homo sapiens
Source: KEGG-PC, pathway

Members (34):
- A8K7J7, AMDHD2, B4DDQ8, CMAS, CYB5R1, FCSK, FPGT, GALE, GALT, GCK, GFPT1, GFUS, GMDS, GMPPB, GNE, GNPDA2, GNPNAT1, GPI, HEXA, MPI, NAGK, NANP, NANS, NPL, PGM3, PMM1, Q1M0P3, Q53Y25, RENBP, UAP1, UGDH, UGP2, UXS1, V9HWE7

Category: Amino sugar and nucleotide sugar metabolism